CGNL1 (cingulin-like 1)
Signalling relations curated in SPIKE. Organism: Homo sapiens.

- Interacts with: APC (Y2H) [PMID 20936779]; YWHAE (Y2H) [PMID 20936779]; YWHAZ (Y2H) [PMID 20936779]; YWHAG (Y2H) [PMID 20936779]